Organism: Bacillus velezensis (strain DSM 23117 / BGSC 10A6 / LMG 26770 / FZB42) (Bacillus amyloliquefaciens subsp. plantarum)

Sub-pathway: L-seryl-tRNA(Sec) from L-serine and tRNA(Sec)
Step 1 of 1: Serine--tRNA ligase, gene serS (RBAM_000160), UniProt A7Z0D5, EC 6.1.1.11
  tRNA(Ser) + L-serine + ATP = L-seryl-tRNA(Ser) + AMP + diphosphate + H(+) [RHEA:12292]
  tRNA(Sec) + L-serine + ATP = L-seryl-tRNA(Sec) + AMP + diphosphate + H(+) [RHEA:42580]
  Location: Cytoplasm
  Function: Catalyzes the attachment of serine to tRNA(Ser). Is also able to aminoacylate tRNA(Sec) with serine, to form the misacylated tRNA L-seryl-tRNA(Sec), which will be further converted into selenocysteinyl-tRNA(Sec).
  Evidence for the pathway: by sequence model

Pathway: selenocysteinyl-tRNA(Sec) biosynthesis (aminoacyl-trna biosynthesis) in Bacillus velezensis (strain DSM 23117 / BGSC 10A6 / LMG 26770 / FZB42) (Bacillus amyloliquefaciens subsp. plantarum).
